MalR5 - Bifidobacteriaceae
Bifidobacteriaceae, RegPrecise 3

Biological process: Maltose utilization; Maltodextrin utilization
Effector: Maltose
Regulator family: LacI
Regulator type: Transcription factor
Regulation mode: repressor
Genomes: Bifidobacterium adolescentis ATCC 15703 (5 genes); Bifidobacterium dentium Bd1 (3 genes); Bifidobacterium angulatum DSM 20098 (2 genes)
Most common sites: ATGCAAGCGTTTTTAC, ATGGAAGCGTTTTCAC, ATGATAGCGCTTTCAT, GTAAAAACGCTTGCAT, ATGAAAGCGCTATCAT, GTGAAAACGCTTCCAT

Regulated gene orthologs, most conserved first:
- malR5 (Transcriptional regulator of maltose/maltodextrin utilization, LacI family): 3 of 3 genomes (BAD_0970, BDP_0623, BIFANG_00866)
- malL (Alpha-glucosidase (EC 3.2.1.20)): 3 of 3 genomes (BAD_0452, BDP_0624, BIFANG_00865)
- malE2 (Maltose ABC transporter, substrate-binding protein): 1 of 3 genomes (BAD_0972)
- malT (Putative maltose transporter): 1 of 3 genomes (BDP_0625)
